One subsystem of OptFlux repository model iCyn731, a genome-scale metabolic model of an organism that the file does not name: 1 reaction and 1 gene.
The model file names no subsystems; reactions are grouped by the subsystem or pathway that their identifiers have in BiGG, VMH, KEGG or MetaCyc, so a group may be only a fragment of its pathway.

1. beta-D-Glucosyl-2-coumarinate glucohydrolase, EC 3.2.1.21
   H2O + beta-D-Glucosyl-2-coumarinate -> D-Glucose + 2-Coumarinate  (cytosol)
   Genes: Cyan7425_3061

Subsystem: Phenylpropanoid biosynthesis